Pathway: CTP biosynthesis via de novo pathway
Organism: Rhizorhabdus wittichii (strain DSM 6014 / CCUG 31198 / JCM 15750 / NBRC 105917 / EY 4224 / RW1) (Sphingomonas wittichii)

Class: Pyrimidine metabolism

Sub-pathway: UDP from UMP (UMPK route)
Step 1 of 1: Uridylate kinase, gene pyrH (Swit_0462), UniProt A5V3G4, EC 2.7.4.22
  UMP + ATP = UDP + ADP [RHEA:24400]
  Regulation: Inhibited by UTP.
  Location: Cytoplasm
  Function: Catalyzes the reversible phosphorylation of UMP to UDP.
  Evidence for the pathway: by sequence model

Sub-pathway: CTP from UDP
Step 2 of 2: CTP synthase, gene pyrG (Swit_2348), UniProt A5V8U1, EC 6.3.4.2
  UTP + L-glutamine + ATP + H2O = CTP + L-glutamate + ADP + phosphate + 2 H(+) [RHEA:26426]
  L-glutamine + H2O = L-glutamate + NH4(+) [RHEA:15889]
  UTP + NH4(+) + ATP = CTP + ADP + phosphate + 2 H(+) [RHEA:16597]
  Regulation: Allosterically activated by GTP, when glutamine is the substrate; GTP has no effect on the reaction when ammonia is the substrate. The allosteric effector GTP functions by stabilizing the protein conformation that binds the tetrahedral intermediate(s) formed during glutamine hydrolysis. Inhibited by the product CTP, via allosteric rather than competitive inhibition.
  Function: Catalyzes the ATP-dependent amination of UTP to CTP with either L-glutamine or ammonia as the source of nitrogen. Regulates intracellular CTP levels through interactions with the four ribonucleotide triphosphates.
  Evidence for the pathway: by sequence model
